Organism: Mus musculus

Ligands in cell-cell communication lists:
- Sct (Secretin): listed by Baccin 2020, Cain 2020, CellChatDB v2, CellTalkDB, ConnectomeDB2025, NicheNet v1, Skelly 2018, Yuzwa 2016; SCT signalling; secreted signaling; KEGG: mmu04080; inferred from the human pair; secreted ligand; curators' verdict: not expressed; PMID 24904528, 7612008, 7782300, 8579602, 9437714, 9440501
- Adcyap1 (Pituitary adenylate cyclase-activating polypeptide): listed by Baccin 2020, Cain 2020, ConnectomeDB2025, LIANA mouse consensus, NicheNet v1, Skelly 2018, Yuzwa 2016; inferred from the human pair; predicted; secreted ligand; curators' verdict: not expressed; PMID 1335692
- Vip (VIP peptides): listed by Baccin 2020, Cain 2020, CellChatDB v2, ConnectomeDB2025, LIANA mouse consensus, NicheNet v1, Skelly 2018; VIP signalling; secreted signaling; inferred from the human pair; secreted ligand; curators' verdict: not expressed; PMID 21597914, 1646711
- Calm1 (Calmodulin-1): listed by Cain 2020, NicheNet v1; predicted
- Adm (Pro-adrenomedullin): listed by NicheNet v1; predicted
- Adm2 (Protein ADM2): listed by NicheNet v1; predicted
- Avp (Vasopressin-neurophysin 2-copeptin): listed by NicheNet v1; predicted
- Calca (Calcitonin gene-related peptide 1): listed by NicheNet v1; predicted
- Calcb (Calcitonin gene-related peptide 2): listed by NicheNet v1; predicted
- Cga (Glycoprotein hormones alpha chain): listed by NicheNet v1; predicted
- Crh (Corticotropin-releasing hormone): listed by NicheNet v1; predicted
- Fshb (Follitropin subunit beta): listed by NicheNet v1; predicted
- Gcg (Pro-glucagon): listed by NicheNet v1; predicted
- Ghrh (Somatoliberin): listed by NicheNet v1; predicted
- Gip (Gastric inhibitory polypeptide): listed by NicheNet v1; predicted
- Iapp (Islet amyloid polypeptide): listed by NicheNet v1; predicted
- Insl3 (Insulin-like 3): listed by NicheNet v1; predicted
- Lhb (Lutropin subunit beta): listed by NicheNet v1; predicted
- Mug2 (Murinoglobulin-2): listed by Cain 2020
- Nps (Neuropeptide S): listed by NicheNet v1; predicted
- Pomc (Pro-opiomelanocortin): listed by NicheNet v1; predicted
- Pth (Parathyroid hormone): listed by NicheNet v1; predicted
- Pth2 (Tuberoinfundibular peptide of 39 residues): listed by NicheNet v1; predicted
- Pthlh (Parathyroid hormone-related protein): listed by NicheNet v1; predicted
- Rln1 (Prorelaxin 1): listed by NicheNet v1; predicted
- Rln3 (Relaxin-3): listed by NicheNet v1; predicted
- Tshb (Thyrotropin subunit beta): listed by NicheNet v1; predicted

Receptor: Sctr
Protein name: Secretin receptor